Type: synthetic organic

Targets:
- histone deacetylase 1 [HDAC1] (inhibitor, inhibition; pIC50 8.5; human; PMID 21080647)
- histone deacetylase 2 [HDAC2] (inhibitor, inhibition; pIC50 8.4; human; PMID 21080647)
- histone deacetylase 3 [HDAC3] (inhibitor, inhibition; pIC50 8.1; human; PMID 21080647)
- histone deacetylase 5 [HDAC5] (inhibitor, inhibition; pIC50 6.7; human; PMID 21080647)
- histone deacetylase 6 [HDAC6] (inhibitor, inhibition; pIC50 5.7; human; PMID 21080647)

Ligand: CHR-3996